NOD1, NOD2, and NLRC5 Receptors in Antiviral and Antimycobacterial Immunity
NOD1, NOD2, and NLRC5 Receptors in Antiviral and Antimycobacterial Immunity. Magdalena Godkowicz, et al. Vaccines (Basel). 2022 Sep;10(9):1487. PMC9503463, F2

NLRC5 signaling pathway. As a result of the interaction of NOD-like receptor C5 NLRC5 with IκB kinase alpha/beta (IKKα/β), the NEMO IKKα/β complex is not formed and nuclear factor kappa B (NF-κB) expression is stopped. The interaction of NLRC5 with mitochondrial antiviral signaling protein (MAVS) and RIG-I leads to the formation of a complex of NLRC5 plus MAVS and RIG-I, which contributes to the expression of IFN I. Overexpression of NLCR5 activates caspase 1 (CASP1), which converts pro-IL-1β to active IL-1β.

Automatic matches of the figure's words to Homo sapiens gene names (unchecked): MAVS, NLRC5, CASP1
Automatic matches of the figure's words to Mus musculus gene names (unchecked): Mavs, Nlrc5, Casp1
